Krt2 (MGI:MGI:96699)
GO-CAM causal activity model. Organism: Mus musculus.

Annotated activities:
- Krt2 has cytoskeletal protein binding [mutant phenotype: PMID 24751727]
- Krt2 acts causally upstream of or within intermediate filament organization (occurs in keratinocyte; occurs in epidermis suprabasal layer) [mutant phenotype: PMID 24751727]
- Krt2 acts causally upstream of or within keratinocyte development (occurs in pinna) [mutant phenotype: PMID 24751727]
- Krt2 acts causally upstream of or within epidermis development (occurs in epidermis suprabasal layer; occurs in keratinocyte) [mutant phenotype: PMID 24751727]
- Krt2 acts causally upstream of or within keratinocyte development (occurs in epidermis suprabasal layer) [mutant phenotype: PMID 24751727]
- Krt2 acts causally upstream of or within intermediate filament organization (occurs in pinna; occurs in keratinocyte) [mutant phenotype: PMID 24751727]
- Krt2 acts causally upstream of or within epidermis development (occurs in keratinocyte; occurs in pinna) [mutant phenotype: PMID 24751727]
- Krt2 has structural constituent of skin epidermis; occurs in epidermis suprabasal layer; occurs in keratinocyte [mutant phenotype: PMID 24751727]
Other statements:
- Krt2 (located in keratin filament (part of epidermis suprabasal layer; part of keratinocyte)) [direct assay: PMID 24751727]